7-oxozeanol
Homo sapiens, Comparative Toxicogenomics Database, MeSH C505734

7-oxozeanol results in decreased activity of protein:
- MAP3K7 (PMID 28820959)

Interactions in context:
- 7-oxozeanol inhibits the reaction [resiquimod results in increased phosphorylation of and results in increased degradation of CHUK protein] (PMID 28924041)
- 7-oxozeanol inhibits the reaction [Capsaicin results in increased secretion of CXCL8 protein] (PMID 22171160)
- 7-oxozeanol affects the reaction [TNF protein affects the secretion of IL6 protein] (PMID 28820959)
- 7-oxozeanol inhibits the reaction [Capsaicin results in increased secretion of IL6 protein] (PMID 22171160)
- 7-oxozeanol inhibits the reaction [resiquimod results in increased expression of IL6 protein] (PMID 28924041)
- 7-oxozeanol inhibits the reaction [Capsaicin results in increased phosphorylation of and results in increased activity of MAP3K7 protein] (PMID 22171160)
- 7-oxozeanol inhibits the reaction [Capsaicin results in increased phosphorylation of MAPK1 protein] (PMID 22171160)
- 7-oxozeanol inhibits the reaction [Capsaicin results in increased phosphorylation of MAPK3 protein] (PMID 22171160)
- 7-oxozeanol inhibits the reaction [Capsaicin results in increased phosphorylation of and results in increased activity of MAPK8 protein] (PMID 22171160)
- 7-oxozeanol promotes the reaction [MAPK8 mutant form inhibits the reaction [Capsaicin results in increased phosphorylation of NFKBIA protein]] (PMID 22171160)
- 7-oxozeanol inhibits the reaction [resiquimod results in increased expression of TNF protein] (PMID 28924041)

Effects on cell and tissue processes:
- 7-oxozeanol inhibits the reaction [resiquimod results in increased positive regulation of protein import into nucleus], in Monocytes, Cells, Cultured (PMID 28924041)
- 7-oxozeanol inhibits the reaction [[resiquimod results in increased positive regulation of protein import into nucleus] which affects the localization of IRF5 protein], in Monocytes, Cells, Cultured (PMID 28924041)
